KAR2 (SGD:S000003571)
Organism: Saccharomyces cerevisiae S288C
Type: Gene Ontology causal activity model

Annotated activities:
- KAR2 has ATP hydrolysis activity [PMID 1325440]
- KAR2 acts in ERAD pathway [PMID 11381090]
- KAR2 acts in fungal-type cell wall beta-glucan biosynthetic process [PMID 9430631]
- KAR2 acts in protein localization to endoplasmic reticulum [PMID 1996357]
- KAR2 acts in karyogamy involved in conjugation with cellular fusion [PMID 10069807]
- KAR2 acts in response to unfolded protein [PMID 12808051]
- KAR2 acts in post-translational protein targeting to membrane, translocation [PMID 7568189]
- KAR2 acts in SRP-dependent cotranslational protein targeting to membrane, translocation [PMID 7568189]
- KAR2 has obsolete unfolded protein binding [PMID 12808051]
Other statements:
- KAR2 (located in endoplasmic reticulum) [PMID 2661018]
- KAR2 (part of luminal surveillance complex) [PMID 16873065]